Receptor: Hcrtr1
Organism: Rattus norvegicus
Protein name: Orexin/Hypocretin receptor type 1

Ligands in cell-cell communication lists:
Hcrt (Hypocretin neuropeptide precursor): listed by ConnectomeDB2025; PMID 10498827, 11162621, 11250867, 11266181, 12208495, 12606634, 12702704, 14691055, 9491897